Caption: The pathways were analyzed on the basis of the KEGG pathway database (http://www.genome.jp/kegg/pathway.html). The levels of the identified metabolites that were elevated and depleted in obese mice, compared to lean mice, are color coded as red and blue, respectively, and the metabolites in gray were not identified in our study. Direction of change is shown for all obese mice including males and females. For the direction of change based on gender, see and . The metabolites with asterisk are shown several times in this diagram to avoid the complexity of the pathways. The metabolites with sharp indicate the significant ones in male or female group only. Solid and dashed arrows indicate the single and multiple steps involved, respectively, between two metabolites.
Paper: Gender-Specific Metabolomic Profiling of Obesity in Leptin-Deficient ob/ob Mice by 1H NMR Spectroscopy. Eun-Young Won, et al. PLoS One. 2013;8(10):e75998. PMC3789719, F6
Pathway figure: Gender-Specific Metabolomic Profiling of Obesity in Leptin-Deficient ob/ob Mice by 1H NMR Spectroscopy
